RHEA:32867: myo-inositol(out) = myo-inositol(in)

Left side:
- myo-inositol (outside): CHEBI:17268; formula C6H12O6, charge 0; SMILES O[C@H]1[C@H](O)[C@@H](O)[C@H](O)[C@@H](O)[C@H]1O
Right side:
- myo-inositol (inside): CHEBI:17268; formula C6H12O6, charge 0; SMILES O[C@H]1[C@H](O)[C@@H](O)[C@H](O)[C@@H](O)[C@H]1O
Reaction SMILES (left to right): O[C@H]1[C@H](O)[C@@H](O)[C@H](O)[C@@H](O)[C@H]1O>>O[C@H]1[C@H](O)[C@@H](O)[C@H](O)[C@@H](O)[C@H]1O
Status: approved, transport across a membrane, chemically balanced.

Enzymes curated in Swiss-Prot (3 proteins, 3 organisms):
- Rattus norvegicus (Rat): Lrrc8a, Volume-regulated anion channel subunit LRRC8A (Q4V8I7; experimental; PMID:28833202)
- Homo sapiens (Human): LRRC8A, Volume-regulated anion channel subunit LRRC8A (Q8IWT6; by similarity)
- Mus musculus (Mouse): Lrrc8a, Volume-regulated anion channel subunit LRRC8A (Q80WG5; by similarity)

Literature: PMID:2040626, PMID:28833202
